epb41l3a (ZFIN:ZDB-GENE-040822-8)
Organism: Danio rerio
Type: Gene Ontology causal activity model

Annotated activities:
- epb41l3a acts causally upstream of or within regulation of excitatory synapse assembly [mutant phenotype: PMID 30286167]